Ortholog: hairy and enhancer of split 5
KEGG ortholog K06055
Symbol: HES5

Pathways
- Notch signaling pathway (map04330)
- Human papillomavirus infection (map05165)
- Pathways in cancer (map05200)
- Breast cancer (map05224)

Functional classification
- KEGG Orthology (KO) > Brite Hierarchies > Protein families: genetic information processing > Transcription factors
- Transcription factors > Eukaryotic type > Basic helix-loop-helix (bHLH) > Hairy, Hairy/E(SPL)

Genes in model organisms
- Homo sapiens (human): HES5
- Mus musculus (house mouse): Hes5
- Rattus norvegicus (rat): Hes5
- Danio rerio (zebrafish): her4.2, her4.4, her4.1, her15.1, her2, her4.5, her15.2, her12, her4.3

References
- Takebayashi K et al. Structure and promoter analysis of the gene encoding the mouse helix-loop-helix factor HES-5. Identification of the neural precursor cell-specific promoter element. J Biol Chem 270:1342-9 (1995) PMID:7836401
